Rao2014 - Fatty acid beta-oxidation (reduced model) (BioModels BIOMD0000000835) (part 2 of 3)

Organism: Rattus norvegicus
Publication: PMID 24885656
Annotated as: GO:0006635

This represents the reduced version of the "time course model" of Van Eunen et al (2013): Biochemical competition makes fatty-acid beta-oxidation vulnerable to substrate overload. The SBML was created from that of the original model and produces identical results when a time-course of 25 mins is run in COPASI
Publication: A model reduction method for biochemical reaction networks. | Rao S, van der Schaft A, van Eunen K, Bakker BM, Jayawardhana B. | BMC Syst Biol 2014; 8: 52 , 1/ 2014 , Volume 8 , pages: 52 , PubMed ID: 24885656 | 1Systems Biology Center for Energy Metabolism and Ageing, University of Groningen, ERIBA, Antonius Deusinglaan 1 9713 AV Groningen, Netherlands 2Johann Bernoulli Institute for Mathematics and Computer Science, University of Groningen, P.O. Box 407, 9700 AK Groningen, Netherlands 3Department of Pediatrics, Center for Liver, Digestive and Metabolic Diseases, University Medical Center Groningen, University of Groningen, Hanzeplein 1, 9713 GZ, Groningen, Netherlands 4Institute of Technology and Management, Nijenborgh 4, University of Groningen, 9747 AG Groningen, Netherlands | BACKGROUND: In this paper we propose a model reduction method for biochemical reaction networks governed by a variety of reversible and irreversible enzyme kinetic rate laws, including reversible Michaelis-Menten and Hill kinetics. The method proceeds by a stepwise reduction in the number of complexes, defined as the left and right-hand sides of the reactions in the network. It is based on the Kron reduction of the weighted Laplacian matrix, which describes the graph structure of the complexes and reactions in the network. It does not rely on prior knowledge of the dynamic behaviour of the network and hence can be automated, as we demonstrate. The reduced network has fewer complexes, reactions, variables and parameters as compared to the original network, and yet the behaviour of a preselected set of significant metabolites in the reduced network resembles that of the original network. Moreover the reduced network largely retains the structure and kinetics of the original model. RESULTS: We apply our method to a yeast glycolysis model and a rat liver fatty acid beta-oxidation model. When the number of state variables in the yeast model is reduced from 12 to 7, the difference between metabolite concentrations in the reduced and the full model, averaged over time and species, is only 8%. Likewise, when the number of state variables in the rat-liver beta-oxidation model is reduced from 42 to 29, the difference between the reduced model and the full model is 7.5%. CONCLUSIONS: The method has improved our understanding of the dynamics of the two networks. We found that, contrary to the general disposition, the first few metabolites which were deleted from the network during our stepwise reduction approach, are not those with the shortest convergence times. It shows that our reduction approach performs differently from other approaches that are based on time-scale separation. The method can be used to facilitate fitting of the parameters or to embed a detailed model of interest in a more coarse-grained yet realistic environment.

28. vmckatC6: C6KetoacylCoAMAT [VMAT] <=> C4AcylCoAMAT [VMAT] + AcetylCoAMAT [VMAT]
   modifiers: C16KetoacylCoAMAT [VMAT] (lowers the rate), C14KetoacylCoAMAT [VMAT] (lowers the rate), C12KetoacylCoAMAT [VMAT] (lowers the rate), C10KetoacylCoAMAT [VMAT] (lowers the rate), C8KetoacylCoAMAT [VMAT] (lowers the rate), C4AcetoacylCoAMAT [VMAT] (lowers the rate), CoAMAT [VMAT] (raises the rate), C16AcylCoAMAT [VMAT] (lowers the rate), C14AcylCoAMAT [VMAT] (lowers the rate), C12AcylCoAMAT [VMAT] (lowers the rate), C10AcylCoAMAT [VMAT] (lowers the rate), C8AcylCoAMAT [VMAT] (lowers the rate), C6AcylCoAMAT [VMAT] (lowers the rate), AcetylCoAMAT [VMAT], C4AcylCoAMAT [VMAT], C6KetoacylCoAMAT [VMAT]
   rate = VMAT * function_4_vmckatC6_1(AcetylCoAMAT, C10AcylCoAMAT, C10KetoacylCoAMAT, C12AcylCoAMAT, C12KetoacylCoAMAT, C14AcylCoAMAT, C14KetoacylCoAMAT, C16AcylCoAMAT, C16KetoacylCoAMAT, C4AcetoacylCoAMAT, C4AcylCoAMAT, C6AcylCoAMAT, C6KetoacylCoAMAT, C8AcylCoAMAT, C8KetoacylCoAMAT, CoAMAT, Keqmckat, KmmckatAcetylCoAMAT, KmmckatC10AcylCoAMAT, KmmckatC10KetoacylCoAMAT, KmmckatC12AcylCoAMAT, KmmckatC12KetoacylCoAMAT, KmmckatC14AcylCoAMAT, KmmckatC14KetoacylCoAMAT, KmmckatC16AcylCoAMAT, KmmckatC16KetoacylCoAMAT, KmmckatC4AcetoacylCoAMAT, KmmckatC4AcylCoAMAT, KmmckatC6AcylCoAMAT, KmmckatC6KetoacylCoAMAT, KmmckatC8AcylCoAMAT, KmmckatC8KetoacylCoAMAT, KmmckatCoAMAT, VMAT, Vmckat, sfmckatC6)
   with sfmckatC6 = 1
29. vmckatC4: C4AcetoacylCoAMAT [VMAT] <=> 2 AcetylCoAMAT [VMAT]
   modifiers: C16KetoacylCoAMAT [VMAT] (lowers the rate), C14KetoacylCoAMAT [VMAT] (lowers the rate), C12KetoacylCoAMAT [VMAT] (lowers the rate), C10KetoacylCoAMAT [VMAT] (lowers the rate), C8KetoacylCoAMAT [VMAT] (lowers the rate), C6KetoacylCoAMAT [VMAT] (lowers the rate), CoAMAT [VMAT] (raises the rate), C4AcylCoAMAT [VMAT] (lowers the rate), C16AcylCoAMAT [VMAT] (lowers the rate), C14AcylCoAMAT [VMAT] (lowers the rate), C12AcylCoAMAT [VMAT] (lowers the rate), C10AcylCoAMAT [VMAT] (lowers the rate), C8AcylCoAMAT [VMAT] (lowers the rate), C6AcylCoAMAT [VMAT] (lowers the rate), AcetylCoAMAT [VMAT], C4AcetoacylCoAMAT [VMAT]
   rate = VMAT * function_4_vmckatC4_1(AcetylCoAMAT, C10AcylCoAMAT, C10KetoacylCoAMAT, C12AcylCoAMAT, C12KetoacylCoAMAT, C14AcylCoAMAT, C14KetoacylCoAMAT, C16AcylCoAMAT, C16KetoacylCoAMAT, C4AcetoacylCoAMAT, C4AcylCoAMAT, C6AcylCoAMAT, C6KetoacylCoAMAT, C8AcylCoAMAT, C8KetoacylCoAMAT, CoAMAT, Keqmckat, KmmckatAcetylCoAMAT, KmmckatC10AcylCoAMAT, KmmckatC10KetoacylCoAMAT, KmmckatC12AcylCoAMAT, KmmckatC12KetoacylCoAMAT, KmmckatC14AcylCoAMAT, KmmckatC14KetoacylCoAMAT, KmmckatC16AcylCoAMAT, KmmckatC16KetoacylCoAMAT, KmmckatC4AcetoacylCoAMAT, KmmckatC4AcylCoAMAT, KmmckatC6AcylCoAMAT, KmmckatC6KetoacylCoAMAT, KmmckatC8AcylCoAMAT, KmmckatC8KetoacylCoAMAT, KmmckatCoAMAT, VMAT, Vmckat, sfmckatC4)
   with sfmckatC4 = 0.49
30. vmtpC16: C16EnoylCoAMAT [VMAT] <=> C14AcylCoAMAT [VMAT] + AcetylCoAMAT [VMAT] + NADHMAT [VMAT]
   modifiers: C14EnoylCoAMAT [VMAT] (lowers the rate), C12EnoylCoAMAT [VMAT] (lowers the rate), C10EnoylCoAMAT [VMAT] (lowers the rate), C8EnoylCoAMAT [VMAT] (lowers the rate), NADtMAT [VMAT] (raises the rate), CoAMAT [VMAT] (raises the rate), C16AcylCoAMAT [VMAT] (lowers the rate), C12AcylCoAMAT [VMAT] (lowers the rate), C10AcylCoAMAT [VMAT] (lowers the rate), C8AcylCoAMAT [VMAT] (lowers the rate), C6AcylCoAMAT [VMAT] (lowers the rate), C4AcetoacylCoAMAT [VMAT] (lowers the rate), AcetylCoAMAT [VMAT], C14AcylCoAMAT [VMAT], C16EnoylCoAMAT [VMAT], NADHMAT [VMAT]
   rate = VMAT * function_4_vmtpC16_1(AcetylCoAMAT, C10AcylCoAMAT, C10EnoylCoAMAT, C12AcylCoAMAT, C12EnoylCoAMAT, C14AcylCoAMAT, C14EnoylCoAMAT, C16AcylCoAMAT, C16EnoylCoAMAT, C4AcetoacylCoAMAT, C6AcylCoAMAT, C8AcylCoAMAT, C8EnoylCoAMAT, CoAMAT, Keqmtp, KicrotC4AcetoacylCoA, KmmtpAcetylCoAMAT, KmmtpC10AcylCoAMAT, KmmtpC10EnoylCoAMAT, KmmtpC12AcylCoAMAT, KmmtpC12EnoylCoAMAT, KmmtpC14AcylCoAMAT, KmmtpC14EnoylCoAMAT, KmmtpC16AcylCoAMAT, KmmtpC16EnoylCoAMAT, KmmtpC6AcylCoAMAT, KmmtpC8AcylCoAMAT, KmmtpC8EnoylCoAMAT, KmmtpCoAMAT, KmmtpNADHMAT, KmmtpNADMAT, NADHMAT, NADtMAT, VMAT, Vmtp, sfmtpC16)
   with sfmtpC16 = 1
31. vmtpC14: C14EnoylCoAMAT [VMAT] <=> C12AcylCoAMAT [VMAT] + AcetylCoAMAT [VMAT] + NADHMAT [VMAT]
   modifiers: C16EnoylCoAMAT [VMAT] (lowers the rate), C12EnoylCoAMAT [VMAT] (lowers the rate), C10EnoylCoAMAT [VMAT] (lowers the rate), C8EnoylCoAMAT [VMAT] (lowers the rate), NADtMAT [VMAT] (raises the rate), CoAMAT [VMAT] (raises the rate), C16AcylCoAMAT [VMAT] (lowers the rate), C14AcylCoAMAT [VMAT] (lowers the rate), C10AcylCoAMAT [VMAT] (lowers the rate), C8AcylCoAMAT [VMAT] (lowers the rate), C6AcylCoAMAT [VMAT] (lowers the rate), C4AcetoacylCoAMAT [VMAT] (lowers the rate), AcetylCoAMAT [VMAT], C12AcylCoAMAT [VMAT], C14EnoylCoAMAT [VMAT], NADHMAT [VMAT]
   rate = VMAT * function_4_vmtpC14_1(AcetylCoAMAT, C10AcylCoAMAT, C10EnoylCoAMAT, C12AcylCoAMAT, C12EnoylCoAMAT, C14AcylCoAMAT, C14EnoylCoAMAT, C16AcylCoAMAT, C16EnoylCoAMAT, C4AcetoacylCoAMAT, C6AcylCoAMAT, C8AcylCoAMAT, C8EnoylCoAMAT, CoAMAT, Keqmtp, KicrotC4AcetoacylCoA, KmmtpAcetylCoAMAT, KmmtpC10AcylCoAMAT, KmmtpC10EnoylCoAMAT, KmmtpC12AcylCoAMAT, KmmtpC12EnoylCoAMAT, KmmtpC14AcylCoAMAT, KmmtpC14EnoylCoAMAT, KmmtpC16AcylCoAMAT, KmmtpC16EnoylCoAMAT, KmmtpC6AcylCoAMAT, KmmtpC8AcylCoAMAT, KmmtpC8EnoylCoAMAT, KmmtpCoAMAT, KmmtpNADHMAT, KmmtpNADMAT, NADHMAT, NADtMAT, VMAT, Vmtp, sfmtpC14)
   with sfmtpC14 = 0.9
32. vmtpC12: C12EnoylCoAMAT [VMAT] <=> C10AcylCoAMAT [VMAT] + AcetylCoAMAT [VMAT] + NADHMAT [VMAT]
   modifiers: C16EnoylCoAMAT [VMAT] (lowers the rate), C14EnoylCoAMAT [VMAT] (lowers the rate), C10EnoylCoAMAT [VMAT] (lowers the rate), C8EnoylCoAMAT [VMAT] (lowers the rate), NADtMAT [VMAT] (raises the rate), CoAMAT [VMAT] (raises the rate), C16AcylCoAMAT [VMAT] (lowers the rate), C14AcylCoAMAT [VMAT] (lowers the rate), C12AcylCoAMAT [VMAT] (lowers the rate), C8AcylCoAMAT [VMAT] (lowers the rate), C6AcylCoAMAT [VMAT] (lowers the rate), C4AcetoacylCoAMAT [VMAT] (lowers the rate), AcetylCoAMAT [VMAT], C10AcylCoAMAT [VMAT], C12EnoylCoAMAT [VMAT], NADHMAT [VMAT]
   rate = VMAT * function_4_vmtpC12_1(AcetylCoAMAT, C10AcylCoAMAT, C10EnoylCoAMAT, C12AcylCoAMAT, C12EnoylCoAMAT, C14AcylCoAMAT, C14EnoylCoAMAT, C16AcylCoAMAT, C16EnoylCoAMAT, C4AcetoacylCoAMAT, C6AcylCoAMAT, C8AcylCoAMAT, C8EnoylCoAMAT, CoAMAT, Keqmtp, KicrotC4AcetoacylCoA, KmmtpAcetylCoAMAT, KmmtpC10AcylCoAMAT, KmmtpC10EnoylCoAMAT, KmmtpC12AcylCoAMAT, KmmtpC12EnoylCoAMAT, KmmtpC14AcylCoAMAT, KmmtpC14EnoylCoAMAT, KmmtpC16AcylCoAMAT, KmmtpC16EnoylCoAMAT, KmmtpC6AcylCoAMAT, KmmtpC8AcylCoAMAT, KmmtpC8EnoylCoAMAT, KmmtpCoAMAT, KmmtpNADHMAT, KmmtpNADMAT, NADHMAT, NADtMAT, VMAT, Vmtp, sfmtpC12)
   with sfmtpC12 = 0.81
33. vmtpC10: C10EnoylCoAMAT [VMAT] <=> C8AcylCoAMAT [VMAT] + AcetylCoAMAT [VMAT] + NADHMAT [VMAT]
   modifiers: C16EnoylCoAMAT [VMAT] (lowers the rate), C14EnoylCoAMAT [VMAT] (lowers the rate), C12EnoylCoAMAT [VMAT] (lowers the rate), C8EnoylCoAMAT [VMAT] (lowers the rate), NADtMAT [VMAT] (raises the rate), CoAMAT [VMAT] (raises the rate), C16AcylCoAMAT [VMAT] (lowers the rate), C14AcylCoAMAT [VMAT] (lowers the rate), C12AcylCoAMAT [VMAT] (lowers the rate), C10AcylCoAMAT [VMAT] (lowers the rate), C6AcylCoAMAT [VMAT] (lowers the rate), C4AcetoacylCoAMAT [VMAT] (lowers the rate), AcetylCoAMAT [VMAT], C10EnoylCoAMAT [VMAT], C8AcylCoAMAT [VMAT], NADHMAT [VMAT]
   rate = VMAT * function_4_vmtpC10_1(AcetylCoAMAT, C10AcylCoAMAT, C10EnoylCoAMAT, C12AcylCoAMAT, C12EnoylCoAMAT, C14AcylCoAMAT, C14EnoylCoAMAT, C16AcylCoAMAT, C16EnoylCoAMAT, C4AcetoacylCoAMAT, C6AcylCoAMAT, C8AcylCoAMAT, C8EnoylCoAMAT, CoAMAT, Keqmtp, KicrotC4AcetoacylCoA, KmmtpAcetylCoAMAT, KmmtpC10AcylCoAMAT, KmmtpC10EnoylCoAMAT, KmmtpC12AcylCoAMAT, KmmtpC12EnoylCoAMAT, KmmtpC14AcylCoAMAT, KmmtpC14EnoylCoAMAT, KmmtpC16AcylCoAMAT, KmmtpC16EnoylCoAMAT, KmmtpC6AcylCoAMAT, KmmtpC8AcylCoAMAT, KmmtpC8EnoylCoAMAT, KmmtpCoAMAT, KmmtpNADHMAT, KmmtpNADMAT, NADHMAT, NADtMAT, VMAT, Vmtp, sfmtpC10)
   with sfmtpC10 = 0.73
34. vmtpC8: C8EnoylCoAMAT [VMAT] <=> C6AcylCoAMAT [VMAT] + AcetylCoAMAT [VMAT] + NADHMAT [VMAT]
   modifiers: C16EnoylCoAMAT [VMAT] (lowers the rate), C14EnoylCoAMAT [VMAT] (lowers the rate), C12EnoylCoAMAT [VMAT] (lowers the rate), C10EnoylCoAMAT [VMAT] (lowers the rate), NADtMAT [VMAT] (raises the rate), CoAMAT [VMAT] (raises the rate), C16AcylCoAMAT [VMAT] (lowers the rate), C14AcylCoAMAT [VMAT] (lowers the rate), C12AcylCoAMAT [VMAT] (lowers the rate), C10AcylCoAMAT [VMAT] (lowers the rate), C8AcylCoAMAT [VMAT] (lowers the rate), C4AcetoacylCoAMAT [VMAT] (lowers the rate), AcetylCoAMAT [VMAT], C6AcylCoAMAT [VMAT], C8EnoylCoAMAT [VMAT], NADHMAT [VMAT]
   rate = VMAT * function_4_vmtpC8_1(AcetylCoAMAT, C10AcylCoAMAT, C10EnoylCoAMAT, C12AcylCoAMAT, C12EnoylCoAMAT, C14AcylCoAMAT, C14EnoylCoAMAT, C16AcylCoAMAT, C16EnoylCoAMAT, C4AcetoacylCoAMAT, C6AcylCoAMAT, C8AcylCoAMAT, C8EnoylCoAMAT, CoAMAT, Keqmtp, KicrotC4AcetoacylCoA, KmmtpAcetylCoAMAT, KmmtpC10AcylCoAMAT, KmmtpC10EnoylCoAMAT, KmmtpC12AcylCoAMAT, KmmtpC12EnoylCoAMAT, KmmtpC14AcylCoAMAT, KmmtpC14EnoylCoAMAT, KmmtpC16AcylCoAMAT, KmmtpC16EnoylCoAMAT, KmmtpC6AcylCoAMAT, KmmtpC8AcylCoAMAT, KmmtpC8EnoylCoAMAT, KmmtpCoAMAT, KmmtpNADHMAT, KmmtpNADMAT, NADHMAT, NADtMAT, VMAT, Vmtp, sfmtpC8)
   with sfmtpC8 = 0.34
35. vacesink: AcetylCoAMAT [VMAT] => (nothing)
   modifier: AcetylCoAMAT [VMAT]
   rate = VMAT * function_4_vacesink_1(AcetylCoAMAT, K1acesink, Ksacesink, VMAT)
   with K1acesink = 30, Ksacesink = 6e+06
36. vcrmsC6: C6EnoylCoAMAT [VMAT] + NAD [VMAT] <=> C6KetoacylCoAMAT [VMAT] + NADHMAT [VMAT]
   modifiers: C4AcetoacylCoAMAT [VMAT] (lowers the rate), C4EnoylCoAMAT [VMAT] (lowers the rate), C6EnoylCoAMAT [VMAT], NAD [VMAT], C6KetoacylCoAMAT [VMAT], NADHMAT [VMAT]
   rate = VMAT * CRMS_C6_1(C4AcetoacylCoAMAT, C4EnoylCoAMAT, C6EnoylCoAMAT, C6KetoacylCoAMAT, Keqcrot, Keqmschad, KicrotC4AcetoacylCoA, KmcrotC4EnoylCoAMAT, KmcrotC6EnoylCoAMAT, KmmschadC4AcetoacylCoAMAT, KmmschadC6HydroxyacylCoAMAT, KmmschadC6KetoacylCoAMAT, KmmschadNADHMAT, KmmschadNADMAT, NADHMAT, VMAT, Vcrot, Vmschad, sfcrotC6, sfmschadC6, species_1)
   with sfcrotC6 = 0.83, sfmschadC6 = 1
37. vcrmsC4: C4EnoylCoAMAT [VMAT] + NAD [VMAT] <=> C4AcetoacylCoAMAT [VMAT] + NADHMAT [VMAT]
   modifiers: C6KetoacylCoAMAT [VMAT] (lowers the rate), C6EnoylCoAMAT [VMAT] (lowers the rate), C4EnoylCoAMAT [VMAT], NAD [VMAT], C4AcetoacylCoAMAT [VMAT], NADHMAT [VMAT]
   rate = VMAT * CRMS_C4_1(C4AcetoacylCoAMAT, C4EnoylCoAMAT, C6EnoylCoAMAT, C6KetoacylCoAMAT, Keqcrot, Keqmschad, KicrotC4AcetoacylCoA, KmcrotC4EnoylCoAMAT, KmcrotC6EnoylCoAMAT, KmmschadC4AcetoacylCoAMAT, KmmschadC4HydroxyacylCoAMAT, KmmschadC6KetoacylCoAMAT, KmmschadNADHMAT, KmmschadNADMAT, NADHMAT, VMAT, Vcrot, Vmschad, sfcrotC4, sfmschadC4, species_1)
   with sfcrotC4 = 1, sfmschadC4 = 0.67

Rules and equations
- C16AcylCoACYT = 26.8 * 2.71828^((-0.18) * time)
- CoAMAT = CoAMATt - (C16AcylCoAMAT + C16EnoylCoAMAT + C16HydroxyacylCoAMAT + C16KetoacylCoAMAT + C14AcylCoAMAT + C14EnoylCoAMAT + C14HydroxyacylCoAMAT + C14KetoacylCoAMAT + C12AcylCoAMAT + C12EnoylCoAMAT + C12HydroxyacylCoAMAT + C12KetoacylCoAMAT + C10AcylCoAMAT + C10EnoylCoAMAT + C10HydroxyacylCoAMAT + C10KetoacylCoAMAT + C8AcylCoAMAT + C8EnoylCoAMAT + C8HydroxyacylCoAMAT + C8KetoacylCoAMAT + C6AcylCoAMAT + C6EnoylCoAMAT + C6HydroxyacylCoAMAT + C6KetoacylCoAMAT + C4AcylCoAMAT + C4EnoylCoAMAT + C4HydroxyacylCoAMAT + C4AcetoacylCoAMAT + AcetylCoAMAT)

Functions
- MTP(sf, V, Kms1, Kms2, Kms3, Kms4, Kms5, Kms7, Kms8, Kmp1, Kmp2, Kmp3, Kmp4, Kmp5, Kmp6, Kmp7, Kmp8, Ki1, Keq, S1, S2, S3, S4, S5, S7, S8, P1, P2, P3, P4, P5, P6, P7, P8, I1) = sf * V * (S1 * (S7 - P7) * S8 / (Kms1 * Kms7 * Kms8) - P1 * P7 * P8 / (Kms1 * Kms7 * Kms8 * Keq)) / ((1 + S1 / Kms1 + P1 / Kmp1 + S2 / Kms2 + P2 / Kmp2 + S3 / Kms3 + P3 / Kmp3 + S4 / Kms4 + P4 / Kmp4 + S5 / Kms5 + P5 / Kmp5 + P6 / Kmp6 + I1 / Ki1) * (1 + (S7 - P7) / Kms7 + P7 / Kmp7) * (1 + S8 / Kms8 + P8 / Kmp8))
- MCKATB(sf, V, Kms1, Kms2, Kms3, Kms4, Kms5, Kms6, Kms7, Kms8, Kmp1, Kmp2, Kmp3, Kmp4, Kmp5, Kmp6, Kmp7, Kmp8, Keq, S1, S2, S3, S4, S5, S6, S7, S8, P1, P2, P3, P4, P5, P6, P7, P8) = sf * V * (S1 * S8 / (Kms1 * Kms8) - P8 * P8 / (Kms1 * Kms8 * Keq)) / ((1 + S1 / Kms1 + P1 / Kmp1 + S2 / Kms2 + P2 / Kmp2 + S3 / Kms3 + P3 / Kmp3 + S4 / Kms4 + P4 / Kmp4 + S5 / Kms5 + P5 / Kmp5 + S6 / Kms6 + P6 / Kmp6 + S7 / Kms7 + P7 / Kmp7 + P8 / Kmp8) * (1 + S8 / Kms8 + P8 / Kmp8))
- RES(Ks, S, K1) = Ks * (S - K1)
- MCKATA(sf, V, Kms1, Kms2, Kms3, Kms4, Kms5, Kms6, Kms7, Kms8, Kmp1, Kmp2, Kmp3, Kmp4, Kmp5, Kmp6, Kmp7, Kmp8, Keq, S1, S2, S3, S4, S5, S6, S7, S8, P1, P2, P3, P4, P5, P6, P7, P8) = sf * V * (S1 * S8 / (Kms1 * Kms8) - P1 * P8 / (Kms1 * Kms8 * Keq)) / ((1 + S1 / Kms1 + P1 / Kmp1 + S2 / Kms2 + P2 / Kmp2 + S3 / Kms3 + P3 / Kmp3 + S4 / Kms4 + P4 / Kmp4 + S5 / Kms5 + P5 / Kmp5 + S6 / Kms6 + P6 / Kmp6 + S7 / Kms7 + P7 / Kmp7 + P8 / Kmp8) * (1 + S8 / Kms8 + P8 / Kmp8))
- SCAD(sf, V, Kms1, Kms2, Kms3, Kmp1, Kmp2, Kmp3, Keq, S1, S2, S3, P1, P2, P3) = sf * V * (S1 * (S3 - P3) / (Kms1 * Kms3) - P1 * P3 / (Kms1 * Kms3 * Keq)) / ((1 + S1 / Kms1 + P1 / Kmp1 + S2 / Kms2 + P2 / Kmp2) * (1 + (S3 - P3) / Kms3 + P3 / Kmp3))
- LCAD(sf, V, Kms1, Kms2, Kms3, Kms4, Kms5, Kms6, Kmp1, Kmp2, Kmp3, Kmp4, Kmp5, Kmp6, Keq, S1, S2, S3, S4, S5, S6, P1, P2, P3, P4, P5, P6) = sf * V * (S1 * (S6 - P6) / (Kms1 * Kms6) - P1 * P6 / (Kms1 * Kms6 * Keq)) / ((1 + S1 / Kms1 + P1 / Kmp1 + S2 / Kms2 + P2 / Kmp2 + S3 / Kms3 + P3 / Kmp3 + S4 / Kms4 + P4 / Kmp4 + S5 / Kms5 + P5 / Kmp5) * (1 + (S6 - P6) / Kms6 + P6 / Kmp6))
- VLCAD(sf, V, Kms1, Kms2, Kms3, Kms4, Kmp1, Kmp2, Kmp3, Kmp4, Keq, S1, S2, S3, S4, P1, P2, P3, P4) = sf * V * (S1 * (S4 - P4) / (Kms1 * Kms4) - P1 * P4 / (Kms1 * Kms4 * Keq)) / ((1 + S1 / Kms1 + P1 / Kmp1 + S2 / Kms2 + P2 / Kmp2 + S3 / Kms3 + P3 / Kmp3) * (1 + (S4 - P4) / Kms4 + P4 / Kmp4))
- CPT1(sf, V, Kms1, Kms2, Kmp1, Kmp2, Ki1, Keq, S1, S2, P1, P2, I1, n) = sf * V * (S1 * S2 / (Kms1 * Kms2) - P1 * P2 / (Kms1 * Kms2 * Keq)) / ((1 + S1 / Kms1 + P1 / Kmp1 + (I1 / Ki1)^n) * (1 + S2 / Kms2 + P2 / Kmp2))
- CPT2(sf, V, Kms1, Kms2, Kms3, Kms4, Kms5, Kms6, Kms7, Kms8, Kmp1, Kmp2, Kmp3, Kmp4, Kmp5, Kmp6, Kmp7, Kmp8, Keq, S1, S2, S3, S4, S5, S6, S7, S8, P1, P2, P3, P4, P5, P6, P7, P8) = sf * V * (S1 * S8 / (Kms1 * Kms8) - P1 * P8 / (Kms1 * Kms8 * Keq)) / ((1 + S1 / Kms1 + P1 / Kmp1 + S2 / Kms2 + P2 / Kmp2 + S3 / Kms3 + P3 / Kmp3 + S4 / Kms4 + P4 / Kmp4 + S5 / Kms5 + P5 / Kmp5 + S6 / Kms6 + P6 / Kmp6 + S7 / Kms7 + P7 / Kmp7) * (1 + S8 / Kms8 + P8 / Kmp8))
- function_4_vcpt1C16_1(C16AcylCarCYT, C16AcylCoACYT, CarCYT, CoACYT, Keqcpt1, Kicpt1MalCoACYT, Kmcpt1C16AcylCarCYT, Kmcpt1C16AcylCoACYT, Kmcpt1CarCYT, Kmcpt1CoACYT, MalCoACYT, VCYT, Vcpt1, ncpt1, sfcpt1C16) = CPT1(sfcpt1C16, Vcpt1, Kmcpt1C16AcylCoACYT, Kmcpt1CarCYT, Kmcpt1C16AcylCarCYT, Kmcpt1CoACYT, Kicpt1MalCoACYT, Keqcpt1, C16AcylCoACYT, CarCYT, C16AcylCarCYT, CoACYT, MalCoACYT, ncpt1) / VCYT
- MCAD(sf, V, Kms1, Kms2, Kms3, Kms4, Kms5, Kms6, Kmp1, Kmp2, Kmp3, Kmp4, Kmp5, Kmp6, Keq, S1, S2, S3, S4, S5, S6, P1, P2, P3, P4, P5, P6) = sf * V * (S1 * (S6 - P6) / (Kms1 * Kms6) - P1 * P6 / (Kms1 * Kms6 * Keq)) / ((1 + S1 / Kms1 + P1 / Kmp1 + S2 / Kms2 + P2 / Kmp2 + S3 / Kms3 + P3 / Kmp3 + S4 / Kms4 + P4 / Kmp4 + S5 / Kms5 + P5 / Kmp5) * (1 + (S6 - P6) / Kms6 + P6 / Kmp6))
- function_4_vcactC14_1(C14AcylCarCYT, C14AcylCarMAT, CarCYT, CarMAT, Keqcact, KicactC14AcylCarCYT, KicactCarCYT, KmcactC14AcylCarCYT, KmcactC14AcylCarMAT, KmcactCarCYT, KmcactCarMAT, Vfcact, Vrcact) = Vfcact * (C14AcylCarCYT * CarMAT - C14AcylCarMAT * CarCYT / Keqcact) / (C14AcylCarCYT * CarMAT + KmcactCarMAT * C14AcylCarCYT + KmcactC14AcylCarCYT * CarMAT * (1 + CarCYT / KicactCarCYT) + Vfcact / (Vrcact * Keqcact) * (KmcactCarCYT * C14AcylCarMAT * (1 + C14AcylCarCYT / KicactC14AcylCarCYT) + CarCYT * (KmcactC14AcylCarMAT + C14AcylCarMAT)))
- function_4_vcactC16_1(C16AcylCarCYT, C16AcylCarMAT, CarCYT, CarMAT, Keqcact, KicactC16AcylCarCYT, KicactCarCYT, KmcactC16AcylCarCYT, KmcactC16AcylCarMAT, KmcactCarCYT, KmcactCarMAT, Vfcact, Vrcact) = Vfcact * (C16AcylCarCYT * CarMAT - C16AcylCarMAT * CarCYT / Keqcact) / (C16AcylCarCYT * CarMAT + KmcactCarMAT * C16AcylCarCYT + KmcactC16AcylCarCYT * CarMAT * (1 + CarCYT / KicactCarCYT) + Vfcact / (Vrcact * Keqcact) * (KmcactCarCYT * C16AcylCarMAT * (1 + C16AcylCarCYT / KicactC16AcylCarCYT) + CarCYT * (KmcactC16AcylCarMAT + C16AcylCarMAT)))
- function_4_vcactC10_1(C10AcylCarCYT, C10AcylCarMAT, CarCYT, CarMAT, Keqcact, KicactC10AcylCarCYT, KicactCarCYT, KmcactC10AcylCarCYT, KmcactC10AcylCarMAT, KmcactCarCYT, KmcactCarMAT, Vfcact, Vrcact) = Vfcact * (C10AcylCarCYT * CarMAT - C10AcylCarMAT * CarCYT / Keqcact) / (C10AcylCarCYT * CarMAT + KmcactCarMAT * C10AcylCarCYT + KmcactC10AcylCarCYT * CarMAT * (1 + CarCYT / KicactCarCYT) + Vfcact / (Vrcact * Keqcact) * (KmcactCarCYT * C10AcylCarMAT * (1 + C10AcylCarCYT / KicactC10AcylCarCYT) + CarCYT * (KmcactC10AcylCarMAT + C10AcylCarMAT)))
- function_4_vcactC12_1(C12AcylCarCYT, C12AcylCarMAT, CarCYT, CarMAT, Keqcact, KicactC12AcylCarCYT, KicactCarCYT, KmcactC12AcylCarCYT, KmcactC12AcylCarMAT, KmcactCarCYT, KmcactCarMAT, Vfcact, Vrcact) = Vfcact * (C12AcylCarCYT * CarMAT - C12AcylCarMAT * CarCYT / Keqcact) / (C12AcylCarCYT * CarMAT + KmcactCarMAT * C12AcylCarCYT + KmcactC12AcylCarCYT * CarMAT * (1 + CarCYT / KicactCarCYT) + Vfcact / (Vrcact * Keqcact) * (KmcactCarCYT * C12AcylCarMAT * (1 + C12AcylCarCYT / KicactC12AcylCarCYT) + CarCYT * (KmcactC12AcylCarMAT + C12AcylCarMAT)))
- function_4_vcactC6_1(C6AcylCarCYT, C6AcylCarMAT, CarCYT, CarMAT, Keqcact, KicactC6AcylCarCYT, KicactCarCYT, KmcactC6AcylCarCYT, KmcactC6AcylCarMAT, KmcactCarCYT, KmcactCarMAT, Vfcact, Vrcact) = Vfcact * (C6AcylCarCYT * CarMAT - C6AcylCarMAT * CarCYT / Keqcact) / (C6AcylCarCYT * CarMAT + KmcactCarMAT * C6AcylCarCYT + KmcactC6AcylCarCYT * CarMAT * (1 + CarCYT / KicactCarCYT) + Vfcact / (Vrcact * Keqcact) * (KmcactCarCYT * C6AcylCarMAT * (1 + C6AcylCarCYT / KicactC6AcylCarCYT) + CarCYT * (KmcactC6AcylCarMAT + C6AcylCarMAT)))
- function_4_vcactC8_1(C8AcylCarCYT, C8AcylCarMAT, CarCYT, CarMAT, Keqcact, KicactC8AcylCarCYT, KicactCarCYT, KmcactC8AcylCarCYT, KmcactC8AcylCarMAT, KmcactCarCYT, KmcactCarMAT, Vfcact, Vrcact) = Vfcact * (C8AcylCarCYT * CarMAT - C8AcylCarMAT * CarCYT / Keqcact) / (C8AcylCarCYT * CarMAT + KmcactCarMAT * C8AcylCarCYT + KmcactC8AcylCarCYT * CarMAT * (1 + CarCYT / KicactCarCYT) + Vfcact / (Vrcact * Keqcact) * (KmcactCarCYT * C8AcylCarMAT * (1 + C8AcylCarCYT / KicactC8AcylCarCYT) + CarCYT * (KmcactC8AcylCarMAT + C8AcylCarMAT)))
- function_4_vcpt2C16_1(C10AcylCarMAT, C10AcylCoAMAT, C12AcylCarMAT, C12AcylCoAMAT, C14AcylCarMAT, C14AcylCoAMAT, C16AcylCarMAT, C16AcylCoAMAT, C4AcylCarMAT, C4AcylCoAMAT, C6AcylCarMAT, C6AcylCoAMAT, C8AcylCarMAT, C8AcylCoAMAT, CarMAT, CoAMAT, Keqcpt2, Kmcpt2C10AcylCarMAT, Kmcpt2C10AcylCoAMAT, Kmcpt2C12AcylCarMAT, Kmcpt2C12AcylCoAMAT, Kmcpt2C14AcylCarMAT, Kmcpt2C14AcylCoAMAT, Kmcpt2C16AcylCarMAT, Kmcpt2C16AcylCoAMAT, Kmcpt2C4AcylCarMAT, Kmcpt2C4AcylCoAMAT, Kmcpt2C6AcylCarMAT, Kmcpt2C6AcylCoAMAT, Kmcpt2C8AcylCarMAT, Kmcpt2C8AcylCoAMAT, Kmcpt2CarMAT, Kmcpt2CoAMAT, VMAT, Vcpt2, sfcpt2C16) = CPT2(sfcpt2C16, Vcpt2, Kmcpt2C16AcylCarMAT, Kmcpt2C14AcylCarMAT, Kmcpt2C12AcylCarMAT, Kmcpt2C10AcylCarMAT, Kmcpt2C8AcylCarMAT, Kmcpt2C6AcylCarMAT, Kmcpt2C4AcylCarMAT, Kmcpt2CoAMAT, Kmcpt2C16AcylCoAMAT, Kmcpt2C14AcylCoAMAT, Kmcpt2C12AcylCoAMAT, Kmcpt2C10AcylCoAMAT, Kmcpt2C8AcylCoAMAT, Kmcpt2C6AcylCoAMAT, Kmcpt2C4AcylCoAMAT, Kmcpt2CarMAT, Keqcpt2, C16AcylCarMAT, C14AcylCarMAT, C12AcylCarMAT, C10AcylCarMAT, C8AcylCarMAT, C6AcylCarMAT, C4AcylCarMAT, CoAMAT, C16AcylCoAMAT, C14AcylCoAMAT, C12AcylCoAMAT, C10AcylCoAMAT, C8AcylCoAMAT, C6AcylCoAMAT, C4AcylCoAMAT, CarMAT) / VMAT
- function_4_vcactC4_1(C4AcylCarCYT, C4AcylCarMAT, CarCYT, CarMAT, Keqcact, KicactC4AcylCarCYT, KicactCarCYT, KmcactC4AcylCarCYT, KmcactC4AcylCarMAT, KmcactCarCYT, KmcactCarMAT, Vfcact, Vrcact) = Vfcact * (C4AcylCarCYT * CarMAT - C4AcylCarMAT * CarCYT / Keqcact) / (C4AcylCarCYT * CarMAT + KmcactCarMAT * C4AcylCarCYT + KmcactC4AcylCarCYT * CarMAT * (1 + CarCYT / KicactCarCYT) + Vfcact / (Vrcact * Keqcact) * (KmcactCarCYT * C4AcylCarMAT * (1 + C4AcylCarCYT / KicactC4AcylCarCYT) + CarCYT * (KmcactC4AcylCarMAT + C4AcylCarMAT)))
- function_4_vcpt2C14_1(C10AcylCarMAT, C10AcylCoAMAT, C12AcylCarMAT, C12AcylCoAMAT, C14AcylCarMAT, C14AcylCoAMAT, C16AcylCarMAT, C16AcylCoAMAT, C4AcylCarMAT, C4AcylCoAMAT, C6AcylCarMAT, C6AcylCoAMAT, C8AcylCarMAT, C8AcylCoAMAT, CarMAT, CoAMAT, Keqcpt2, Kmcpt2C10AcylCarMAT, Kmcpt2C10AcylCoAMAT, Kmcpt2C12AcylCarMAT, Kmcpt2C12AcylCoAMAT, Kmcpt2C14AcylCarMAT, Kmcpt2C14AcylCoAMAT, Kmcpt2C16AcylCarMAT, Kmcpt2C16AcylCoAMAT, Kmcpt2C4AcylCoAMAT, Kmcpt2C6AcylCarMAT, Kmcpt2C6AcylCoAMAT, Kmcpt2C8AcylCarMAT, Kmcpt2C8AcylCoAMAT, Kmcpt2CarMAT, Kmcpt2CoAMAT, VMAT, Vcpt2, sfcpt2C14) = CPT2(sfcpt2C14, Vcpt2, Kmcpt2C14AcylCarMAT, Kmcpt2C16AcylCarMAT, Kmcpt2C12AcylCarMAT, Kmcpt2C10AcylCarMAT, Kmcpt2C8AcylCarMAT, Kmcpt2C6AcylCarMAT, Kmcpt2C4AcylCoAMAT, Kmcpt2CoAMAT, Kmcpt2C14AcylCoAMAT, Kmcpt2C16AcylCoAMAT, Kmcpt2C12AcylCoAMAT, Kmcpt2C10AcylCoAMAT, Kmcpt2C8AcylCoAMAT, Kmcpt2C6AcylCoAMAT, Kmcpt2C4AcylCoAMAT, Kmcpt2CarMAT, Keqcpt2, C14AcylCarMAT, C16AcylCarMAT, C12AcylCarMAT, C10AcylCarMAT, C8AcylCarMAT, C6AcylCarMAT, C4AcylCarMAT, CoAMAT, C14AcylCoAMAT, C16AcylCoAMAT, C12AcylCoAMAT, C10AcylCoAMAT, C8AcylCoAMAT, C6AcylCoAMAT, C4AcylCoAMAT, CarMAT) / VMAT
- function_4_vcpt2C10_1(C10AcylCarMAT, C10AcylCoAMAT, C12AcylCarMAT, C12AcylCoAMAT, C14AcylCarMAT, C14AcylCoAMAT, C16AcylCarMAT, C16AcylCoAMAT, C4AcylCarMAT, C4AcylCoAMAT, C6AcylCarMAT, C6AcylCoAMAT, C8AcylCarMAT, C8AcylCoAMAT, CarMAT, CoAMAT, Keqcpt2, Kmcpt2C10AcylCarMAT, Kmcpt2C10AcylCoAMAT, Kmcpt2C12AcylCarMAT, Kmcpt2C12AcylCoAMAT, Kmcpt2C14AcylCarMAT, Kmcpt2C14AcylCoAMAT, Kmcpt2C16AcylCarMAT, Kmcpt2C16AcylCoAMAT, Kmcpt2C4AcylCarMAT, Kmcpt2C4AcylCoAMAT, Kmcpt2C6AcylCarMAT, Kmcpt2C6AcylCoAMAT, Kmcpt2C8AcylCarMAT, Kmcpt2C8AcylCoAMAT, Kmcpt2CarMAT, Kmcpt2CoAMAT, VMAT, Vcpt2, sfcpt2C10) = CPT2(sfcpt2C10, Vcpt2, Kmcpt2C10AcylCarMAT, Kmcpt2C16AcylCarMAT, Kmcpt2C14AcylCarMAT, Kmcpt2C12AcylCarMAT, Kmcpt2C8AcylCarMAT, Kmcpt2C6AcylCarMAT, Kmcpt2C4AcylCarMAT, Kmcpt2CoAMAT, Kmcpt2C10AcylCoAMAT, Kmcpt2C16AcylCoAMAT, Kmcpt2C14AcylCoAMAT, Kmcpt2C12AcylCoAMAT, Kmcpt2C8AcylCoAMAT, Kmcpt2C6AcylCoAMAT, Kmcpt2C4AcylCoAMAT, Kmcpt2CarMAT, Keqcpt2, C10AcylCarMAT, C16AcylCarMAT, C14AcylCarMAT, C12AcylCarMAT, C8AcylCarMAT, C6AcylCarMAT, C4AcylCarMAT, CoAMAT, C10AcylCoAMAT, C16AcylCoAMAT, C14AcylCoAMAT, C12AcylCoAMAT, C8AcylCoAMAT, C6AcylCoAMAT, C4AcylCoAMAT, CarMAT) / VMAT
- function_4_vcpt2C8_1(C10AcylCarMAT, C10AcylCoAMAT, C12AcylCarMAT, C12AcylCoAMAT, C14AcylCarMAT, C14AcylCoAMAT, C16AcylCarMAT, C16AcylCoAMAT, C4AcylCarMAT, C4AcylCoAMAT, C6AcylCarMAT, C6AcylCoAMAT, C8AcylCarMAT, C8AcylCoAMAT, CarMAT, CoAMAT, Keqcpt2, Kmcpt2C10AcylCarMAT, Kmcpt2C10AcylCoAMAT, Kmcpt2C12AcylCarMAT, Kmcpt2C12AcylCoAMAT, Kmcpt2C14AcylCarMAT, Kmcpt2C14AcylCoAMAT, Kmcpt2C16AcylCarMAT, Kmcpt2C16AcylCoAMAT, Kmcpt2C4AcylCarMAT, Kmcpt2C4AcylCoAMAT, Kmcpt2C6AcylCarMAT, Kmcpt2C6AcylCoAMAT, Kmcpt2C8AcylCarMAT, Kmcpt2C8AcylCoAMAT, Kmcpt2CarMAT, Kmcpt2CoAMAT, VMAT, Vcpt2, sfcpt2C8) = CPT2(sfcpt2C8, Vcpt2, Kmcpt2C8AcylCarMAT, Kmcpt2C16AcylCarMAT, Kmcpt2C14AcylCarMAT, Kmcpt2C12AcylCarMAT, Kmcpt2C10AcylCarMAT, Kmcpt2C6AcylCarMAT, Kmcpt2C4AcylCarMAT, Kmcpt2CoAMAT, Kmcpt2C8AcylCoAMAT, Kmcpt2C16AcylCoAMAT, Kmcpt2C14AcylCoAMAT, Kmcpt2C12AcylCoAMAT, Kmcpt2C10AcylCoAMAT, Kmcpt2C6AcylCoAMAT, Kmcpt2C4AcylCoAMAT, Kmcpt2CarMAT, Keqcpt2, C8AcylCarMAT, C16AcylCarMAT, C14AcylCarMAT, C12AcylCarMAT, C10AcylCarMAT, C6AcylCarMAT, C4AcylCarMAT, CoAMAT, C8AcylCoAMAT, C16AcylCoAMAT, C14AcylCoAMAT, C12AcylCoAMAT, C10AcylCoAMAT, C6AcylCoAMAT, C4AcylCoAMAT, CarMAT) / VMAT
- function_4_vcpt2C4_1(C10AcylCarMAT, C10AcylCoAMAT, C12AcylCarMAT, C12AcylCoAMAT, C14AcylCarMAT, C14AcylCoAMAT, C16AcylCarMAT, C16AcylCoAMAT, C4AcylCarMAT, C4AcylCoAMAT, C6AcylCarMAT, C6AcylCoAMAT, C8AcylCarMAT, C8AcylCoAMAT, CarMAT, CoAMAT, Keqcpt2, Kmcpt2C10AcylCarMAT, Kmcpt2C10AcylCoAMAT, Kmcpt2C12AcylCarMAT, Kmcpt2C12AcylCoAMAT, Kmcpt2C14AcylCarMAT, Kmcpt2C14AcylCoAMAT, Kmcpt2C16AcylCarMAT, Kmcpt2C16AcylCoAMAT, Kmcpt2C4AcylCarMAT, Kmcpt2C4AcylCoAMAT, Kmcpt2C6AcylCarMAT, Kmcpt2C6AcylCoAMAT, Kmcpt2C8AcylCarMAT, Kmcpt2C8AcylCoAMAT, Kmcpt2CarMAT, Kmcpt2CoAMAT, VMAT, Vcpt2, sfcpt2C4) = CPT2(sfcpt2C4, Vcpt2, Kmcpt2C4AcylCarMAT, Kmcpt2C16AcylCarMAT, Kmcpt2C14AcylCarMAT, Kmcpt2C12AcylCarMAT, Kmcpt2C10AcylCarMAT, Kmcpt2C8AcylCarMAT, Kmcpt2C6AcylCarMAT, Kmcpt2CoAMAT, Kmcpt2C4AcylCoAMAT, Kmcpt2C16AcylCoAMAT, Kmcpt2C14AcylCoAMAT, Kmcpt2C12AcylCoAMAT, Kmcpt2C10AcylCoAMAT, Kmcpt2C8AcylCoAMAT, Kmcpt2C6AcylCoAMAT, Kmcpt2CarMAT, Keqcpt2, C4AcylCarMAT, C16AcylCarMAT, C14AcylCarMAT, C12AcylCarMAT, C10AcylCarMAT, C8AcylCarMAT, C6AcylCarMAT, CoAMAT, C4AcylCoAMAT, C16AcylCoAMAT, C14AcylCoAMAT, C12AcylCoAMAT, C10AcylCoAMAT, C8AcylCoAMAT, C6AcylCoAMAT, CarMAT) / VMAT
- function_4_vcpt2C6_1(C10AcylCarMAT, C10AcylCoAMAT, C12AcylCarMAT, C12AcylCoAMAT, C14AcylCarMAT, C14AcylCoAMAT, C16AcylCarMAT, C16AcylCoAMAT, C4AcylCarMAT, C4AcylCoAMAT, C6AcylCarMAT, C6AcylCoAMAT, C8AcylCarMAT, C8AcylCoAMAT, CarMAT, CoAMAT, Keqcpt2, Kmcpt2C10AcylCarMAT, Kmcpt2C10AcylCoAMAT, Kmcpt2C12AcylCarMAT, Kmcpt2C12AcylCoAMAT, Kmcpt2C14AcylCarMAT, Kmcpt2C14AcylCoAMAT, Kmcpt2C16AcylCarMAT, Kmcpt2C16AcylCoAMAT, Kmcpt2C4AcylCarMAT, Kmcpt2C4AcylCoAMAT, Kmcpt2C6AcylCarMAT, Kmcpt2C6AcylCoAMAT, Kmcpt2C8AcylCarMAT, Kmcpt2C8AcylCoAMAT, Kmcpt2CarMAT, Kmcpt2CoAMAT, VMAT, Vcpt2, sfcpt2C6) = CPT2(sfcpt2C6, Vcpt2, Kmcpt2C6AcylCarMAT, Kmcpt2C16AcylCarMAT, Kmcpt2C14AcylCarMAT, Kmcpt2C12AcylCarMAT, Kmcpt2C10AcylCarMAT, Kmcpt2C8AcylCarMAT, Kmcpt2C4AcylCarMAT, Kmcpt2CoAMAT, Kmcpt2C6AcylCoAMAT, Kmcpt2C16AcylCoAMAT, Kmcpt2C14AcylCoAMAT, Kmcpt2C12AcylCoAMAT, Kmcpt2C10AcylCoAMAT, Kmcpt2C8AcylCoAMAT, Kmcpt2C4AcylCoAMAT, Kmcpt2CarMAT, Keqcpt2, C6AcylCarMAT, C16AcylCarMAT, C14AcylCarMAT, C12AcylCarMAT, C10AcylCarMAT, C8AcylCarMAT, C4AcylCarMAT, CoAMAT, C6AcylCoAMAT, C16AcylCoAMAT, C14AcylCoAMAT, C12AcylCoAMAT, C10AcylCoAMAT, C8AcylCoAMAT, C4AcylCoAMAT, CarMAT) / VMAT